Parkin-ubiquitin proteasomal system pathway
Organism: Homo sapiens. WikiPathways WP2359.
Classified as: ubiquitin/proteasome degradation pathway

This pathway describes the parkin-ubiquitin proteasome degradation system.


Proteins on this pathway have targeted assays available via the CPTAC Assay Portal

How the pathway is wired (the order is not curated; it follows the arrows of the diagram):
1. UBE1 (UBA1) binds UBCH8 (UBE2L6)
2. UBE1 (UBA1) binds UBCH7 (UBE2L3)
3. UBE1 (UBA1) binds UBC6 (UBE2J1, UBE2J2)
4. UBE1 (UBA1) binds UBC7 (UBE2G1, UBE2G2)
5. UBCH8 (UBE2L6) binds PRKN
6. PRKN binds CCNE1
7. PRKN modifies SNCAIP
8. PRKN modifies SNCA
9. PRKN modifies Tubulin alpha (TUBAL3, TUBA4A, TUBA3E, TUBA3D, TUBA3C, TUBA1C, TUBA1B, TUBA1A, TUBA8, TUBA4B)
10. PRKN modifies Tubulin beta (TUBB8, TUBB6, TUBB4Q (TUBB7P), TUBB4 (TUBB4A), TUBB3, TUBB2C (TUBB4B), TUBB2B, TUBB2A, TUBB1, TUBB)
11. PRKN modifies SEPTIN5
12. PRKN modifies PAELR (GPR37)
13. SNCAIP binds SNCA
14. SNCA leads to [Proteasomal degradation]
15. Tubulin alpha (TUBAL3, TUBA4A, TUBA3E, TUBA3D, TUBA3C, TUBA1C, TUBA1B, TUBA1A, TUBA8, TUBA4B) leads to [Proteasomal degradation]
16. Tubulin beta (TUBB8, TUBB6, TUBB4Q (TUBB7P), TUBB4 (TUBB4A), TUBB3, TUBB2C (TUBB4B), TUBB2B, TUBB2A, TUBB1, TUBB) leads to [Proteasomal degradation]
17. SEPTIN5 leads to [Proteasomal degradation]
18. PAELR (GPR37) leads to [Proteasomal degradation]
19. UBCH7 (UBE2L3) binds PRKN
20. UBC6 (UBE2J1, UBE2J2) binds PRKN
21. UBC7 (UBE2G1, UBE2G2) binds PRKN
22. CUL1 binds FBXW7
23. CUL1 binds PRKN
24. FBXW7 binds CCNE1
25. FBXW7 binds PRKN
26. DORFIN (RNF19A) modifies SNCAIP
27. CASP1 cleaves PRKN
28. SIAH2 modifies SNCAIP
29. SIAH2 modifies SNCA
30. SIAH1 modifies SNCAIP
31. SIAH1 modifies SNCA
32. CASP8 cleaves PRKN
33. CASK binds PRKN
34. HSP70 (HSPA8, HSPA7, HSPA6, HSPA5, HSPA4, HSPA2, HSPA1L, HSPA1B, HSPA1A, HSPA14, HSPA9) binds PRKN
35. HSP70 (HSPA8, HSPA7, HSPA6, HSPA5, HSPA4, HSPA2, HSPA1L, HSPA1B, HSPA1A, HSPA14, HSPA9) binds CHIP (STUB1) [endoplasmic reticulum]
36. CHIP (STUB1) [endoplasmic reticulum] binds PRKN
37. CHIP (STUB1) [endoplasmic reticulum] binds PAELR (GPR37)
38. 26S proteasome (19S regulator) (PSMD8, PSMD11, PSMD10, PSMD1, PSMC6, PSMC5, PSMC4, PSMC3, PSMC2, PSMC1, PSMD7, PSMD6, PSMD5, PSMD4, PSMD3, PSMD2, PSMD14, PSMD13, PSMD12, PSMD9) leads to [Proteasomal degradation]

Members (73): SEPTIN5, CASP1, TUBAL3, TUBA4A, UBE2L3, PSMD8, UBE2G1, UBE2G2, UBE2L6, UBE2J1, TUBB8, CCNE1, UBA1, PSMD11, CUL1, UBE2J2, FBXW7, PRKN, SNCAIP, CASK, CASP8, STUB1, GPR37, SNCA, SIAH1, RNF19A, SIAH2, TUBA3E, TUBA3D, TUBA3C, TUBA1C, TUBA1B, TUBA1A, TUBA8, TUBA4B, TUBB6, TUBB7P, TUBB4A, TUBB3, TUBB4B, TUBB2B, TUBB2A, TUBB1, TUBB, PSMD10, PSMD1, PSMC6, PSMC5, PSMC4, PSMC3, PSMC2, PSMC1, PSMD7, PSMD6, PSMD5, PSMD4, PSMD3, PSMD2, PSMD14, PSMD13, PSMD12, PSMD9, HSPA8, HSPA7, HSPA6, HSPA5, HSPA4, HSPA2, HSPA1L, HSPA1B, HSPA1A, HSPA14, HSPA9

Linked pathways: Proteasomal degradation
Diagram labels: Endoplasmic reticulum
Notes on components:
- CASP1: "Caspase-1" originally
- CCNE1: "Cyclin E" originally
- CUL1: "Cullin 1" originally
- PRKN: "Parkin" originally
- SNCAIP: "Synphilin 1" originally
- CASP8: "Caspase-8" originally
- SNCA: "Alpha-synuclein" originally
References:
- Smith SB et al. (2012) Identification of common biological pathways and drug targets across multiple respiratory viruses based on human host gene expression analysis. PLoS One. PMID 22432004